Type: protein
Organism: Homo sapiens

Targets:
- [this protein] up-regulates the activity of ATF7 by binding. PMID 15735663
- [this protein] is a component of SAGA complex (complex). PMID 34811519
- [this protein] is a component of TFIID (complex). PMID 27096372

Regulator: TAF12
Identifier: Q16514
Protein name: Transcription initiation factor TFIID subunit 12